Receptor: RAMP3+CALCRL+GPER1
Organism: Homo sapiens

Ligands in cell-cell communication lists:
- ADM (Pro-adrenomedullin): listed by CellPhoneDB v5; Signaling by Adrenomedullin; ligand-receptor
- ADM2 (Protein ADM2): listed by CellPhoneDB v5; Signaling by Adrenomedullin; ligand-receptor